MNXR159845: Very long O-antigen consisting of 100 repeat units group O:16 to lipopolysaccharide ligase

Reaction: Extracellular lipopolysaccharide group O:16 with a very long O antigen polysaccharide (MNXM1092086) + undecaprenyl diphosphate (MNXM1364680) = Periplasmic O antigen group O:16 polysaccharide with a very long chain length (100 repeat units) (MNXM1092294) + Core oligosaccharide lipid A (MNXM47647)
Not balanced or not checked.

The same reaction in each source database:
- BiGG OA16LVL (Very long O-antigen consisting of 100 repeat units group O:16 to lipopolysaccharide ligase): H+ + Undecaprenyl diphosphate + Extracellular lipopolysaccharide group O:16 with a very long O antigen polysaccharide = Core oligosaccharide lipid A + Periplasmic O antigen group O:16 polysaccharide with a very long chain length (100 repeat units)
